A KEGG ortholog group

## Reactions catalysed
- ATP + L-Lysine + tRNA(Lys) <=> AMP + Diphosphate + L-Lysyl-tRNA (R03658)

## Pathways
- Aminoacyl-tRNA biosynthesis (map00970)

## Functional classification
- KEGG Orthology (KO) > Brite Hierarchies > Protein families: metabolism > Amino acid related enzymes
- KEGG Orthology (KO) > Brite Hierarchies > Protein families: genetic information processing > Transfer RNA biogenesis
- Enzymes > 6. Ligases > 6.1  Forming carbon-oxygen bonds > 6.1.1  Ligases forming aminoacyl-tRNA and related compounds > 6.1.1.6  lysine---tRNA ligase
- Amino acid related enzymes > Aminoacyl-tRNA synthetase > Class I (A)
- Transfer RNA biogenesis > Prokaryotic type > Aminoacyl-tRNA synthetases (AARSs) > Multi-aminoacyl-tRNA synthetase complex (MSC)
- Aminoacyl-tRNA synthetases [br01613.html] > Aminoacyl-tRNA synthetases in prokaryotes and eukaryotes

Name of this ortholog: lysyl-tRNA synthetase, class I
KEGG ortholog K04566
Symbol: lysK
EC: 6.1.1.6

## Cross-references
- COG: COG1384
- GO: 0004824

## References
- Ibba M et al. A euryarchaeal lysyl-tRNA synthetase: resemblance to class I synthetases. Science 278:1119-22 (1997) PMID:9353192 [M.jannaschii]
